Automatic matches of the figure's words to Homo sapiens gene names (unchecked): LRP5, LRP6, CTNNB1, TCF4, RNF43, ZNRF3, LGR4

Caption: Inhibition of the canonical Wnt/β-catenin signaling pathway by BI 905681. DVL, Dishevelled; LGR4/5, leucine-rich repeat-containing G-protein coupled receptor 4/5; LRP5/6, low-density lipoprotein receptor-related protein 5/6; RNF43, ring finger 43; RSPO, R-spondin; TCF4, T-cell factor 4; Ub, ubiquitin; ZNRF3, zinc and ring finger 3. Adapted from Hao H-X, et al. Cancers. 2016;8:54.9 Note: BI 905681 binds to LRP5 only to block the binding of Wnt ligands to the coreceptor complex
Paper: A phase I dose escalation study of the LRP5 antagonist BI 905681 in patients with advanced and metastatic solid tumors. D.R. Spigel, et al. ESMO Open. 2024 Nov;9(11). PMC11670693, F1
Pathway figure: Inhibition of the canonical Wnt/Beta-catenin signaling pathway by BI 905681
